MAGEA12 (melanoma antigen family A, 12)
Signalling relations curated in SPIKE. Organism: Homo sapiens.

Interacts with: STAT5A (IP) [PMID 16189514]; STAT5B (Y2H) [PMID 16189514]